# EEF1A:GTP:aa-tRNA
Type: complex
Organism: Homo sapiens
Identifier: SIGNOR-C493
Members: GTP, alpha-aminoacyl-tRNA, EEF1A1

Targets:
EEF1A:GTP:aa-tRNA (complex) up-regulates the activity of 80S_cytosolic_ribosome (complex) by binding. PMID 20025795